Fatty acid beta-oxidation in Saccharomyces cerevisiae (strain ATCC 204508 / S288c) (Baker's yeast)

Class: Lipid metabolism

Member: Delta(3,5)-Delta(2,4)-dienoyl-CoA isomerase, gene DCI1 (YOR180C), UniProt Q08558, EC 5.3.3.21
  a (3E,5Z)-dienoyl-CoA => a (2E,4E)-(5,6-saturated)-dienoyl-CoA [RHEA:45240] PMID:10455114
  Location: Peroxisome
  Evidence for the pathway: experimental (PMID:10455114)
Member: 3,2-trans-enoyl-CoA isomerase, gene ECI1 (YLR284C), UniProt Q05871, EC 5.3.3.8
  a (3Z)-enoyl-CoA = a 4-saturated (2E)-enoyl-CoA [RHEA:45900]
  a (3E)-enoyl-CoA = a 4-saturated (2E)-enoyl-CoA [RHEA:45228]
  Location: Peroxisome
Member: Peroxisomal hydratase-dehydrogenase-epimerase, gene FOX2 (YKR009C), UniProt Q02207, EC 4.2.1.119, 1.1.1.n12
  a (3R)-3-hydroxyacyl-CoA = a (2E)-enoyl-CoA + H2O [RHEA:26526]
  a (3R)-3-hydroxyacyl-CoA + NAD(+) = a 3-oxoacyl-CoA + NADH + H(+) [RHEA:32711]
  Location: Peroxisome
